3-[(Z)-2-isocyanoethenyl]-1H-indole synthase
Rhea reaction RHEA:56700

Enzyme classification: EC 1.14.20.11, 3-[(Z)-2-isocyanoethenyl]-1H-indole synthase
Equation: (2S)-3-(1H-indol-3-yl)-2-isocyanopropanoate + 2-oxoglutarate + O2 + H(+) = 3-[(Z)-2-isocyanoethenyl]-1H-indole + succinate + 2 CO2 + H2O
Left side:
- (2S)-3-(1H-indol-3-yl)-2-isocyanopropanoate: CHEBI:140652; formula C12H9N2O2, charge -1; SMILES [C-]#[N+][C@@H](Cc1c[nH]c2ccccc12)C(=O)[O-]
- 2-oxoglutarate [2-oxoglutarate(2−)]: CHEBI:16810; formula C5H4O5, charge -2; SMILES O=C([O-])CCC(=O)C(=O)[O-]
- O2 [dioxygen]: CHEBI:15379; formula O2, charge 0; SMILES O=O
- H(+) [hydron]: CHEBI:15378; formula H, charge 1; SMILES [H+]
Right side:
- 3-[(Z)-2-isocyanoethenyl]-1H-indole [3-[(Z)-2-isocyanovinyl]indole]: CHEBI:140434; formula C11H8N2, charge 0; SMILES [C-]#[N+]/C=C\c1c[nH]c2ccccc12
- succinate [succinate(2−)]: CHEBI:30031; formula C4H4O4, charge -2; SMILES O=C([O-])CCC(=O)[O-]
- H2O [water]: CHEBI:15377; formula H2O, charge 0; SMILES O
- 2 x CO2 [carbon dioxide]: CHEBI:16526; formula CO2, charge 0; SMILES O=C=O
Reaction SMILES (left to right): [C-]#[N+][C@@H](CC1=CNC2=C1C=CC=C2)C(=O)[O-].O=C([O-])CCC(=O)C(=O)[O-].O=O.[H+]>>[C-]#[N+]/C=C\C1=CNC2=CC=CC=C12.O=C([O-])CCC(=O)[O-].O=C=O.O=C=O.[H]O[H]
Status: approved, chemically balanced.
Cross-references: MetaCyc RXN-19268; KEGG R12082

Enzymes curated in Swiss-Prot (1 proteins, 1 organisms):
- Fischerella ambigua (strain UTEX 1903): ambI3, 3-((Z)-2-isocyanoethenyl)-1H-indole synthase (V5TD18; physiological direction left-to-right; experimental; PMID:24180436, PMID:28212039)

Literature: PMID:24180436, PMID:28212039
